Simplified schematic of different metabolites and processes in the brain that can be interrogated using 1H MRS, 31P MRS, 13C MRS, and DNP 13C MRS
Assessing Metabolism and Injury in Acute Human Traumatic Brain Injury with Magnetic Resonance Spectroscopy: Current and Future Applications. Matthew G. Stovell, et al. Front Neurol. 2017;8:426. PMC5600917, F5

Simplified schematic of different metabolites and processes in the brain that can be interrogated using 1H MRS, 31P MRS, 13C MRS, and DNP 13C MRS. 1H and 31P MRS show endogenous metabolites; 13C MRS requires exogenous 13C-enriched substrate, while for DNP 13C MRS the exogenous 13C-enriched substrate is hyperpolarized before administration, transiently boosting 13C signal. Pathways include uptake of glucose that is metabolized via glycolysis in the cytosol [with a low yield of ATP per mole of glucose consumed] producing pyruvate. Pyruvate can enter mitochondria where it is converted into acetyl-CoA that enters the TCA cycle. Pyruvate remaining in the cytosol can be converted into lactate, simultaneously recycling NADH into NAD+ allowing glycolysis to continue. The rate of glucose uptake and glycolysis can be interrogated with 13C MRS (glucose and lactate appearance) whereas the relative flux of “anaerobic” metabolism vs. aerobic mitochondrial metabolism can be measured with DNP 13C MRS (lactate vs. ) and 1H MRS (lactate). The TCA cycle drives the mitochondrial electron transport chain for high-yield ATP synthesis. The rate of the TCA cycle can be calculated by the rate of appearance of 13C labeled glutamate (Glu) (13C MRS) and ATP produced measured with 31P MRS (γ-ATP, β-ATP, and Pi). Neuronal integrity and mitochondrial function can be measured indirectly by detection of NAA with 1H MRS (and 13C MRS). Neuronal–glial coupling is represented by Glu–glutamine (Gln) cycling detected by 13C MRS, whereas total combined Glu and Gln that may be raised in pathological excitotoxicity can be measured with 1H MRS. Cell membrane integrity and damage and turnover may be represented by 1H MRS (choline and lipid) and 31P MRS (PME/PDE ratio), which also can detect the balance and consumption of high-energy phosphates (ATP, PCr, and Pi). Further details of the above, and other MRS-detectable molecules (including creatine, myoinositol, glycogen, and nicotinamide-adenine dinucleotides), can be found in the text. Abbreviations: ADP, adenosine diphosphate; ATP, adenosine triphosphate; Cr, creatine; DNP, dissolution dynamic nuclear polarization; GABA, gamma-aminobutyric acid; NAA, N-acetylaspartate; MRS, magnetic resonance spectroscopy; NAD+, nicotinamide adenine dinucleotide oxidized form; NADH, nicotinamide adenine dinucleotide reduced form; PCr, phosphocreatine; PDE, phosphodiester; PME, phosphomonoester; Pi, inorganic phosphate; PPP, pentose phosphate pathway; TCA, tricarboxylic acid.
